ureidoglycine aminohydrolase (UGLYAH, UniProt Q680J5)

Organism: Arabidopsis thaliana
Cofactors: Manganese
EC: 3.5.3.26

Function
Ureidoglycine aminohydrolase is an enzyme localized to the endoplasmic reticulum that catalyzes a reaction in the urate degradation to ureidoglycolate pathway whereby S-ureidoglycine is converted into S-ureidoglycolate. It requires a manganese ion as a cofactor.

Reactions catalysed
S-ureidoglycine + Water => (S)-Ureidoglycolic acid + Ammonium